# Kanamycin X
KEGG compound C20614

[Properties]
- Formula: C18H35N3O12
- Exact mass: 485.2221
- Mol weight: 485.48

[Reactions]
- UDP-kanosamine + 2'-Deamino-2'-hydroxyparomamine <=> UDP + Kanamycin X (R10427, EC 2.4.1.301)
- Kanamycin X + Oxygen <=> 6'-Oxokanamycin X + Hydrogen peroxide (R11267, EC 1.1.3.-)

[Pathways]
- Neomycin, kanamycin and gentamicin biosynthesis (map00524)
- Biosynthesis of secondary metabolites (map01110)

[Cross-references]
- PubChem: 172232339
